A KEGG ortholog group

Pathways:
* Thermogenesis (map04714)

Functional classification:
* KEGG Orthology (KO) > Brite Hierarchies > Protein families: genetic information processing > Mitochondrial biogenesis
* Mitochondrial biogenesis > Mitochondrial quality control factors > Mitochondrial respiratory chain complex assembly factors > Complex-IV assembly factors

Name of this ortholog: cytochrome c oxidase assembly protein subunit 19
KEGG ortholog K18183
Symbol: COX19

Genes in model organisms:
* Homo sapiens (human): COX19
* Mus musculus (house mouse): Cox19
* Drosophila melanogaster (fruit fly): CG42496
* Caenorhabditis elegans (nematode): cox-19
* Saccharomyces cerevisiae (budding yeast): COX19
* Arabidopsis thaliana (thale cress): COX19-1, COX19-2
* Rattus norvegicus (rat): Cox19
* Danio rerio (zebrafish): cox19
* Schizosaccharomyces pombe (fission yeast): cox19
* Oryza sativa japonica (Japanese rice): 112937956

References:
* Nobrega MP et al. Characterization of COX19, a widely distributed gene required for expression of mitochondrial cytochrome oxidase. J Biol Chem 277:40206-11 (2002) doi:10.1074/jbc.M207348200
* Sacconi S et al. hCOX18 and hCOX19: two human genes involved in cytochrome c oxidase assembly. Biochem Biophys Res Commun 337:832-9 (2005) doi:10.1016/j.bbrc.2005.09.127
